Gjd4
Organism: Mus musculus
Protein name: Gap junction delta-4 protein

Ligands in cell-cell communication lists:
Calcium: listed by MEBOCOST; metabolite channel
Gjd4 (Gap junction delta-4 protein): listed by NeuronChatDB; Gap-junction-protein